Organism: Mus musculus

Receptors in cell-cell communication lists:
1. Ackr2 (Atypical chemokine receptor 2): listed by Baccin 2020, CellTalkDB, Yuzwa 2016; Cytokine; secreted ligand; curators' verdict: incorrect; PMID 10725697, 11821900, 10725696
2. Ccr10 (C-C chemokine receptor type 10): listed by Baccin 2020, CellChatDB v2, CellTalkDB; CCL signalling; secreted signaling; KEGG: mmu04060; Cytokine; secreted ligand; curators' verdict: not expressed; PMID 11821900, 12718728, 10725697
3. Ackr4 (Atypical chemokine receptor 4): listed by Yuzwa 2016
4. Ccr2 (C-C chemokine receptor type 2): listed by CellChatDB v2; CCL signalling; secreted signaling; KEGG: mmu04060
5. Ccr3 (Probable C-C chemokine receptor type 3): listed by CellChatDB v2; CCL signalling; secreted signaling; KEGG: mmu04060

Ligand: Ccl27a